# Falbikitug (USAN/INN)
KEGG drug D12810

Properties:
- Formula: C6498H10028N1728O2026S48
- Exact mass: 146220.1377
- Mol weight: 146310.72
- Type: Peptide Monoclonal antibody
- Sequence: (Heavy chain) QVQLQESGGG LVKPGGSLRL SCAASGFTFS HAWMHWVRQA PGKGLEWVGQ IKAKSDDYAT YYAESVKGRF TISRDDSKNT LYLQMNSLKT EDTAVYYCTC WEWDLDFWGQ GTMVTVSSAS TKGPSVFPLA PSSKSTSGGT AALGCLVKDY FPEPVTVSWN SGALTSGVHT FPAVLQSSGL YSLSSVVTVP SSSLGTQTYI CNVNHKPSNT KVDKKVEPKS CDKTHTCPPC PAPELLGGPS VFLFPPKPKD TLMISRTPEV TCVVVDVSHE DPEVKFNWYV DGVEVHNAKT KPREEQYNST YRVVSVLTVL HQDWLNGKEY KCKVSNKALP APIEKTISKA KGQPREPQVY TLPPSRDELT KNQVSLTCLV KGFYPSDIAV EWESNGQPEN NYKTTPPVLD SDGSFFLYSK LTVDKSRWQQ GNVFSCSVMH EALHNHYTQK SLSLSPGK (Light chain) DIVMTQTPLS SPVTLGQPAS ISCRSSQSLL DSDGHTYLNW LQQRPGQPPR LLIYSVSNLE SGVPDRFSGS GAGTDFTLKI SRVEAEDVGV YYCMQATHAP PYTFGQGTKL EIKRTVAAPS VFIFPPSDEQ LKSGTASVVC LLNNFYPREA KVQWKVDNAL QSGNSQESVT EQDSKDSTYS LSSTLTLSKA DYEKHKVYAC EVTHQGLSSP VTKSFNRGEC (Disulfide bridge: H22-H98, H145-H201, H221-L220, H227-H'227, H'230-H'230, H262-H322, H368-H426, H'22-H'98, H'145-H'201, H'221-L'220, H'262-H'322, H'368-H'426, L23-L93, L140-L200, L'23-L'93, L'140-L'200)

Efficacy:
- Antineoplastic, Anti-leukemia inhibitory factor antibody

Targets:
- LIF

Pathways of the targets:
- Cytokine-cytokine receptor interaction (hsa04060)
- Signaling pathways regulating pluripotency of stem cells (hsa04550)
- JAK-STAT signaling pathway (hsa04630)
- TNF signaling pathway (hsa04668)

Classification:
- Target-based classification of drugs > Signaling molecules and receptors > Cytokines > CSF and other factors > LIF

Cross-references:
- CAS: 2740565-02-8
- PubChem: 497621223
